Pathway figure: Proposed protective effects of 4-MA against OGD/Rep-induced injury and associated mechanism
Paper: 4-Methoxybenzylalcohol protects brain microvascular endothelial cells against oxygen-glucose deprivation/reperfusion-induced injury via activation of the PI3K/AKT signaling pathway. Qing Lin, et al. Exp Ther Med. 2021 Mar;21(3):252. PMC7856387, F4
Text mining of the figure suggests these Homo sapiens genes: AKT2, AKT3, AKT1, TNF, IL1B, IL6

Caption: Proposed protective effects of 4-MA against OGD/Rep-induced injury and associated mechanism. 4-MA inhibits the production of inflammatory factors (TNF-α, IL-1β, IL-6) and increased the expression of TJ proteins occluding and claudin-5, ameliorates OGD/Rep-induced brain microvascular endothelial barrier dysfunction through activating the PI3K/AKT signaling pathway. After the PI3K/AKT signaling pathway is activated, downstream eNOS is phosphorylated to produce a large amount of NO. NO can expand blood vessels, increase blood supply in ischemic areas and have a protective effect on the brain. BBB, blood-brain barrier; TNF-α, tumor necrosis factor-α; IL, interleukin; NO, nitric oxide; eNOS, endothelial nitric oxide synthase; LDH, lactate dehydrogenase; OGD/R, oxygen-glucose deprivation/reperfusion; 4-MA, 4-methoxybenzyl-alcohol; TJ, tight junction; p-, phosphorylated.
